Organism: Escherichia coli (strain UTI89 / UPEC)

Sub-pathway: GMP from XMP (L-Gln route)
Step 1 of 1: GMP synthase [glutamine-hydrolyzing], gene guaA (UTI89_C2825), UniProt Q1R8M9, EC 6.3.5.2
  XMP + L-glutamine + ATP + H2O = GMP + L-glutamate + AMP + diphosphate + 2 H(+) [RHEA:11680]
  Function: Catalyzes the synthesis of GMP from XMP.
  Evidence for the pathway: by sequence model

Pathway: GMP biosynthesis (purine metabolism) in Escherichia coli (strain UTI89 / UPEC).
